RGS14 (Homo sapiens): relations recorded in Comparative Toxicogenomics Database
This database curates links between chemicals and genes. Its gene-to-gene pairs are inferred by rule, often only because both genes are linked to the same chemical, so the cited papers may not show a direct effect.

RGS14 has its expression controlled by PPARA [PMID 19710929].
RGS14 is affected by FR900359 [PMID 37730182]; N(alpha)-methyl-L-tryptophan [PMID 31054353]; S-(1,2-dichlorovinyl)-L-cysteine [PMID 35811015]; atrazine [PMID 22378314, 25929836]; benzo[a]pyrene [PMID 27901495, 32234424]; caffeine [PMID 35688186]; cisplatin [PMID 27392435]; lipopolysaccharide [PMID 35811015]; methyl methanesulfonate [PMID 23649840]; niclosamide [PMID 36318118]; ozone [PMID 35430440]; paracetamol [PMID 21420995, 22230336, 29067470, 33387578]; pirinixic acid [PMID 19710929]; urethane [PMID 28818685]; valproic acid [PMID 25979313]; zoledronic acid [PMID 20977926].